MNXR162735: Superoxide oxidoreductase

Reaction: H2O2 = 2 O2
Not balanced or not checked.

The same reaction in each source database:
- BiGG SOR (Superoxide oxidoreductase): Hydrogen peroxide = 2 H+ + 2 O2 O2
